Reaction: Na(+) [side 1] + L-homoserine [side 1] + L-methionine [side 2] = Na(+) [side 2] + L-homoserine [side 2] + L-methionine [side 1]
Mass and charge balanced. Transport between compartments.

The same reaction in each source database:
- BiGG: L-Homoserine [cytosol] + Sodium [cytosol] + L-Methionine [extracellular] = L-Methionine [cytosol] + L-Homoserine [extracellular] + Sodium [extracellular]
- VMH: Sodium [extracellular] + L-methionine [cytosol] + L-homoserine [extracellular] => Sodium [cytosol] + L-homoserine [cytosol] + L-methionine [extracellular]

Names: Y+LAT2 Utilized transport

Source identifiers: BiGG r1886, VMH r1886
MetaNetX MNXR105798
